Pka-C1 drome
Drosophila melanogaster, Phospho.ELM

Substrates and sites (1):
- Slob (Slowpoke binding protein): S54 HKANGLKRSNSAIEFDVSALT; PMID 15234468, 10230800
